Schematic diagram of AB accumulation mechanism
Amyloidosis in Alzheimer's Disease: The Toxicity of Amyloid Beta (Aβ), Mechanisms of Its Accumulation and Implications of Medicinal Plants for Therapy. Anchalee Prasansuklab, et al. Evid Based Complement Alternat Med. 2013;2013:413808. PMC3671299, F2

Schematic diagram of Aβ accumulation mechanism. This schematic diagram summarizes the factors influencing Aβ accumulation and the molecular mechanisms involved in the pathways for overproduction and impaired clearance of toxic Aβ peptides. Several potential targets for AD treatment, such as AChE, LRP1, and RAGE, and certain components involved in the control of cerebral blood flow and the autophagic pathway are suggested by their direct involvement in Aβ accumulation mechanism.

Possible Homo sapiens genes, matched automatically to the figure's text: LRP1, EIF2A, SRF, MYOCD, BACE1, SREBF2, ACHE
